Acetylcysteine (part 14 of 23)
Homo sapiens, Comparative Toxicogenomics Database, MeSH D000111

- Acetylcysteine inhibits the reaction [Acrolein results in increased autophagosome assembly], in Human Umbilical Vein Endothelial Cells, Cytoplasm (PMID 30205151)
- Acetylcysteine inhibits the reaction [Butyric Acid results in increased autophagosome assembly], in Liver, Cell Line, Tumor (PMID 28600122)
- Acetylcysteine inhibits the reaction [sodium arsenite results in increased autophagosome assembly], in Epithelial Cells, Cell Line, Transformed (PMID 26432159)
- Acetylcysteine inhibits the reaction [[8-((4-chlorophenyl)thio)cyclic-3',5'-AMP affects cellular response to X-ray] which results in increased autophagy], in Blood, Cell Line, Tumor (PMID 38042493)
- Acetylcysteine inhibits the reaction [8-((4-chlorophenyl)thio)cyclic-3',5'-AMP results in increased autophagy], in Blood, Cell Line, Tumor (PMID 38042493)
- Acetylcysteine inhibits the reaction [Acrolein results in increased autophagy], in Human Umbilical Vein Endothelial Cells (PMID 30205151)
- Acetylcysteine inhibits the reaction [Cisplatin results in increased autophagy], in Hep G2 Cells (PMID 30550853)
- Acetylcysteine inhibits the reaction [[Colforsin affects cellular response to X-ray] which results in increased autophagy], in Blood, Cell Line, Tumor (PMID 38042493)
- Acetylcysteine inhibits the reaction [Colforsin results in increased autophagy], in Blood, Cell Line, Tumor (PMID 38042493)
- Acetylcysteine inhibits the reaction [[Gemcitabine co-treated with 1-(2,3-dichlorobenzoyl)-5-methoxy-2-methyl-(2-(mopholin-4-yl)ethyl)-1H-indole] results in increased autophagy], in Pancreas, Cell Line, Tumor (PMID 21525939)
- Acetylcysteine inhibits the reaction [[Gemcitabine co-treated with arachidonylcyclopropylamide] results in increased autophagy], in Pancreas, Cell Line, Tumor (PMID 21525939)
- Acetylcysteine inhibits the reaction [[Gemcitabine co-treated with Rimonabant] results in increased autophagy], in Pancreas, Cell Line, Tumor (PMID 21525939)
- Acetylcysteine inhibits the reaction [[hydroquinone results in increased autophagy] which results in increased abundance of monodansylcadaverine], in Spleen, Lymphocytes, Cell Line (PMID 37148176)
- Acetylcysteine inhibits the reaction [tetrandrine results in increased autophagy], in Mouth, Cell Line, Tumor (PMID 26822499)
- Acetylcysteine inhibits the reaction [[Vorinostat results in increased abundance of Reactive Oxygen Species] which results in increased autophagy], in Jurkat Cells (PMID 20543569)
- Acetylcysteine promotes the reaction [olaquindox results in increased autophagy], in Hep G2 Cells (PMID 25042557)
- Acetylcysteine inhibits the reaction [[Vehicle Emissions results in increased abundance of Particulate Matter] which results in increased beta-galactosidase activity], in Keratinocytes, Cell Line, Cytosol (PMID 31551408)
- Acetylcysteine inhibits the reaction [[Vehicle Emissions results in increased abundance of Particulate Matter] which results in increased beta-galactosidase activity], in Foreskin, Epidermis, Keratinocytes, Cells, Cultured, Cytosol (PMID 31551408)
- Acetylcysteine inhibits the reaction [wogonin results in increased beta-galactosidase activity], in Breast, Cell Line, Tumor (PMID 32671444)
- Acetylcysteine inhibits the reaction [Particulate Matter results in decreased C-5 methylation of cytosine], in Neural Stem Cells, Cell Line, Tumor (PMID 27624276)
- Acetylcysteine inhibits the reaction [[Particulate Matter results in decreased C-5 methylation of cytosine] which results in decreased abundance of 5-Methylcytosine], in Neural Stem Cells, Cell Line, Tumor (PMID 27624276)
- Acetylcysteine inhibits the reaction [Sodium Fluoride affects calcium ion homeostasis], in Lung, Cell Line, Tumor (PMID 28012895)
- Acetylcysteine inhibits the reaction [quinocetone results in decreased canonical Wnt signaling pathway involved in negative regulation of apoptotic process], in Hep G2 Cells (PMID 28343033)
- Acetylcysteine inhibits the reaction [4-(N-methyl-N-nitrosamino)-1-(3-pyridyl)-1-butanone results in increased canonical Wnt signaling pathway involved in stem cell proliferation], in Lung, Cell Line, Tumor (PMID 28321046)
- Acetylcysteine inhibits the reaction [DDT results in decreased cell-cell adhesion], in Hep G2 Cells (PMID 24820114)
- Acetylcysteine inhibits the reaction [[Cadmium Chloride results in increased abundance of Cadmium] which results in increased cell chemotaxis], in PC-3 Cells (PMID 34687772)
- Acetylcysteine inhibits the reaction [[Cadmium Chloride results in increased abundance of Cadmium] which results in increased cell chemotaxis], in Prostate, Cell Line, Tumor (PMID 34687772)
- Acetylcysteine inhibits the reaction [tomentosin results in decreased cell chemotaxis], in Bone and Bones, Cell Line, Tumor (PMID 30917517)
- Acetylcysteine results in decreased cell chemotaxis, in PC-3 Cells (PMID 34687772)
- Acetylcysteine results in decreased cell chemotaxis, in Prostate, Cell Line, Tumor (PMID 34687772)
- Acetylcysteine inhibits the reaction [diallyl disulfide results in decreased cell cycle], in Intestine, Large, Cell Line, Tumor (PMID 19202565)
- 1,2-bis(2-aminophenoxy)ethane N,N,N',N'-tetraacetic acid acetoxymethyl ester inhibits the reaction [Acetylcysteine inhibits the reaction [[8-((4-chlorophenyl)thio)cyclic-3',5'-AMP affects cellular response to X-ray] which results in decreased cell death]], in Blood, Cell Line, Tumor (PMID 38042493)
- Acetylcysteine affects cell death, in Neurons, Cell Line, Tumor (PMID 9751188)
- Acetylcysteine affects the reaction [Oxygen deficiency affects the reaction [cupric oxide analog results in increased cell death]], in Lung, Cell Line, Tumor (PMID 27270449)
- [Acetylcysteine co-treated with 8-(4-chloro-phenylthio)-2'-O-methyladenosine-3'-5'-cyclic monophosphate] results in increased cell death, in Blood, Tumor Cells, Cultured (PMID 38042493)
- Acetylcysteine inhibits the reaction [3-aminopyridine-2-carboxaldehyde thiosemicarbazone results in increased cell death], in MCF-7 Cells (PMID 25130544)
- Acetylcysteine inhibits the reaction [6-codeinone results in increased cell death], in HL-60 Cells (PMID 17094451)
- Acetylcysteine inhibits the reaction [[8-(4-chloro-phenylthio)-2'-O-methyladenosine-3'-5'-cyclic monophosphate affects cellular response to X-ray] which results in decreased cell death], in Blood, Cell Line, Tumor (PMID 38042493)
- Acetylcysteine inhibits the reaction [[8-((4-chlorophenyl)thio)cyclic-3',5'-AMP affects cellular response to X-ray] which results in decreased cell death], in Blood, Cell Line, Tumor (PMID 38042493)
- Acetylcysteine inhibits the reaction [[8-((4-chlorophenyl)thio)cyclic-3',5'-AMP affects cellular response to X-ray] which results in decreased cell death], in Blood, Tumor Cells, Cultured (PMID 38042493)
- Acetylcysteine inhibits the reaction [8-((4-chlorophenyl)thio)cyclic-3',5'-AMP inhibits the reaction [Doxorubicin results in increased cell death]], in Blood, Cell Line, Tumor (PMID 38042493)
- Acetylcysteine inhibits the reaction [8-bromo-7-methoxychrysin results in increased cell death], in Hep G2 Cells (PMID 20632440)
- Acetylcysteine inhibits the reaction [9-hydroxycanthin-6-one results in increased cell death], in Ovary, Tumor Cells, Cultured (PMID 29225138)
- Acetylcysteine inhibits the reaction [acacetin results in increased cell death], in Breast, Cell Line, Tumor (PMID 36740148)
- Acetylcysteine inhibits the reaction [Acetaminophen promotes the reaction [Staurosporine results in increased cell death]], in Brain, Cell Line, Tumor (PMID 17245372)
- Acetylcysteine inhibits the reaction [Arsenic Trioxide results in increased cell death], in Hepatocytes, Cell Line, Tumor (PMID 36801614)
- Acetylcysteine inhibits the reaction [arsenite promotes the reaction [epigallocatechin gallate results in increased cell death]], in Brain, Microvessels, Endothelial Cells, Cells, Cultured (PMID 26375285)
- Acetylcysteine inhibits the reaction [Cadmium Chloride results in increased cell death], in Amnion, Cells, Cultured (PMID 9545559)
- Acetylcysteine inhibits the reaction [Camptothecin promotes the reaction [FAS protein affects cell death]], in Cerebellum, Neuroglia, Cell Line, Tumor (PMID 19633536)
- Acetylcysteine inhibits the reaction [Cisplatin results in increased cell death], in Cervix Uteri, Cell Line, Tumor (PMID 25478571)
- Acetylcysteine inhibits the reaction [Cisplatin results in increased cell death], in Stomach, Cell Line, Tumor (PMID 27417252)
- Acetylcysteine inhibits the reaction [cobaltous chloride promotes the reaction [nickel chloride results in increased cell death]], in Lung, Cell Line (PMID 22172632)
- Acetylcysteine inhibits the reaction [cobaltous chloride results in increased cell death], in Lung, Cell Line (PMID 22172632)
- Acetylcysteine inhibits the reaction [copper (N-2-hydroxyacetophenone)glycinate results in increased cell death], in T-Lymphocytes, Cell Line, Tumor (PMID 21409205)
- Acetylcysteine inhibits the reaction [cryptotanshinone results in increased cell death], in Colon, Cell Line, Tumor (PMID 28600121)
- Acetylcysteine inhibits the reaction [cucurbitacin E results in increased cell death], in Lung, Cell Line, Tumor (PMID 27106530)
- Acetylcysteine inhibits the reaction [CuFe2O4 results in increased cell death], in A549 Cells (PMID 26918645)
- Acetylcysteine inhibits the reaction [CuFe2O4 results in increased cell death], in Hep G2 Cells (PMID 26918645)
- Acetylcysteine inhibits the reaction [cupric oxide analog results in increased cell death], in Lung, Cell Line, Tumor (PMID 27270449)
- Acetylcysteine inhibits the reaction [cypermethrin results in increased cell death], in Neural Crest, Cell Line, Tumor (PMID 27704156)
- Acetylcysteine inhibits the reaction [Cytochalasin B results in increased cell death], in Breast, Cell Line, Tumor (PMID 27640744)
- Acetylcysteine inhibits the reaction [di-2-pyridylketone-4,4-dimethyl-3-thiosemicarbazone results in increased cell death], in MCF-7 Cells (PMID 25130544)
- Acetylcysteine inhibits the reaction [Dopamine results in increased cell death], in Cells, Cultured, Melanocytes (PMID 17481858)
- Acetylcysteine inhibits the reaction [Doxorubicin results in increased cell death], in Cervix Uteri, Cell Line, Tumor (PMID 25478571)
- Acetylcysteine inhibits the reaction [epigallocatechin gallate promotes the reaction [arsenite results in increased cell death]], in Human Umbilical Vein Endothelial Cells (PMID 26375285)
- Acetylcysteine inhibits the reaction [epigallocatechin gallate promotes the reaction [arsenite results in increased cell death]], in Brain, Microvessels, Endothelial Cells, Cells, Cultured (PMID 26375285)
- Acetylcysteine inhibits the reaction [fisetin results in increased cell death], in Tongue, Cell Line, Tumor (PMID 28181380)
- Acetylcysteine inhibits the reaction [Gallic Acid results in increased cell death], in Brain, Cell Line, Tumor (PMID 27060209)
- Acetylcysteine inhibits the reaction [Hydrogen Peroxide promotes the reaction [Niclosamide results in increased cell death]], in Lung, Cell Line, Tumor (PMID 24750999)
- Acetylcysteine inhibits the reaction [Hydrogen Peroxide results in increased cell death], in HeLa Cells (PMID 25336634)
- Acetylcysteine inhibits the reaction [Hydrogen Peroxide results in increased cell death], in Stomach, Cell Line, Tumor (PMID 31715134)
- Acetylcysteine inhibits the reaction [[juglone co-treated with Ascorbic Acid] results in increased cell death], in Thyroid Gland, Cell Line, Tumor (PMID 29992683)
- Acetylcysteine inhibits the reaction [juglone results in increased cell death], in Thyroid Gland, Cell Line, Tumor (PMID 29992683)
- Acetylcysteine inhibits the reaction [lead acetate results in increased cell death], in Cell Line, Tumor (PMID 26498409)
- Acetylcysteine inhibits the reaction [NBD peptide, mouse results in increased cell death], in T-Lymphocytes, Cell Line, Tumor (PMID 19258503)
- Acetylcysteine inhibits the reaction [nickel chloride promotes the reaction [cobaltous chloride results in increased cell death]], in Lung, Cell Line (PMID 22172632)
- Acetylcysteine inhibits the reaction [nickel chloride results in increased cell death], in Lung, Cell Line (PMID 22172632)
- Acetylcysteine inhibits the reaction [Organometallic Compounds results in increased cell death], in HeLa Cells (PMID 24905917)
- Acetylcysteine inhibits the reaction [Organoselenium Compounds results in increased cell death], in HeLa Cells (PMID 24905917)
- Acetylcysteine inhibits the reaction [Patulin results in increased cell death], in Hep G2 Cells (PMID 29604266)
- Acetylcysteine inhibits the reaction [plumbagin results in increased cell death], in Breast, Cell Line, Tumor (PMID 31276663)
- Acetylcysteine inhibits the reaction [pyrrolidine dithiocarbamic acid results in increased cell death], in Lung, Cell Line, Tumor (PMID 25070243)
- Acetylcysteine inhibits the reaction [Quinacrine results in increased cell death], in U937 Cells (PMID 28867437)
- Acetylcysteine inhibits the reaction [quinocetone results in increased cell death], in Hep G2 Cells (PMID 29229420)
- Acetylcysteine inhibits the reaction [sibutramine results in increased cell death], in Aorta, Endothelial Cells (PMID 27838152)
- Acetylcysteine inhibits the reaction [Silver results in increased cell death], in Hep G2 Cells (PMID 24243578)
- Acetylcysteine inhibits the reaction [Silver results in increased cell death], in HL-60 Cells (PMID 24243578)
- Acetylcysteine inhibits the reaction [[tanshinone results in increased susceptibility to TNFSF10 protein] which results in increased cell death], in Ovary, Cell Line, Tumor (PMID 26203587)
- Acetylcysteine inhibits the reaction [tert-Butylhydroperoxide results in increased cell death], in Cervix Uteri, Cell Line, Tumor (PMID 25478571)
- Acetylcysteine inhibits the reaction [TNF protein results in increased cell death], in Fibroblasts, Cell Line, Tumor (PMID 23000518)
- Acetylcysteine inhibits the reaction [[Tretinoin co-treated with Arsenic Trioxide] results in increased cell death], in Blood, Cell Line, Tumor (PMID 37446117)
- Acetylcysteine inhibits the reaction [Ursolic Acid results in increased cell death], in Brain, Cell Line, Tumor (PMID 24802810)
- Acetylcysteine inhibits the reaction [usnic acid results in increased cell death], in Stomach, Cell Line, Tumor (PMID 31715134)
- Acetylcysteine inhibits the reaction [[Vorinostat results in increased abundance of Reactive Oxygen Species] which results in increased cell death], in T-Lymphocytes, Cell Line, Tumor (PMID 11535817)
- Acetylcysteine inhibits the reaction [wedelolactone results in increased cell death], in Breast, Cell Line, Tumor (PMID 22733624)
- Acetylcysteine inhibits the reaction [XBP1 protein inhibits the reaction [Arsenic Trioxide results in increased cell death]], in Cell Line, Tumor (PMID 21138464)
- Acetylcysteine inhibits the reaction [XBP1 protein inhibits the reaction [Hydrogen Peroxide results in increased cell death]], in Cell Line, Tumor (PMID 21138464)
- [Acetylcysteine results in increased susceptibility to 8-(4-chloro-phenylthio)-2'-O-methyladenosine-3'-5'-cyclic monophosphate] which results in increased cell death, in Blood, Cell Line, Tumor (PMID 38042493)
- [Acetylcysteine results in increased susceptibility to 8-(4-chloro-phenylthio)-2'-O-methyladenosine-3'-5'-cyclic monophosphate] which results in increased cell death, in Blood, Tumor Cells, Cultured (PMID 38042493)
- [Acetylcysteine results in increased susceptibility to 8-((4-chlorophenyl)thio)cyclic-3',5'-AMP] which results in increased cell death, in Blood, Cell Line, Tumor (PMID 38042493)
- benzyloxycarbonyl-valyl-alanyl-aspartic acid inhibits the reaction [Acetylcysteine inhibits the reaction [[8-((4-chlorophenyl)thio)cyclic-3',5'-AMP affects cellular response to X-ray] which results in decreased cell death]], in Blood, Cell Line, Tumor (PMID 38042493)
- benzyloxycarbonyl-valyl-alanyl-aspartic acid inhibits the reaction [[Acetylcysteine results in increased susceptibility to 8-((4-chlorophenyl)thio)cyclic-3',5'-AMP] which results in increased cell death], in Blood, Cell Line, Tumor (PMID 38042493)
- Edetic Acid inhibits the reaction [Acetylcysteine inhibits the reaction [[8-((4-chlorophenyl)thio)cyclic-3',5'-AMP affects cellular response to X-ray] which results in decreased cell death]], in Blood, Cell Line, Tumor (PMID 38042493)
- RAPGEF3 protein affects the reaction [Acetylcysteine inhibits the reaction [[8-((4-chlorophenyl)thio)cyclic-3',5'-AMP affects cellular response to X-ray] which results in decreased cell death]], in Blood, Cell Line, Tumor (PMID 38042493)
- Ruthenium Red inhibits the reaction [Acetylcysteine inhibits the reaction [[8-((4-chlorophenyl)thio)cyclic-3',5'-AMP affects cellular response to X-ray] which results in decreased cell death]], in Blood, Cell Line, Tumor (PMID 38042493)
- Acetylcysteine inhibits the reaction [2-(4-aminophenyl)-1,3,2-dithiarsinane analog results in decreased cell growth], in HL-60 Cells (PMID 29150332)
- Acetylcysteine inhibits the reaction [4-methoxy-2,2,6,6-tetramethylpiperidinyl-1-oxy results in decreased cell growth], in Hep G2 Cells (PMID 28993908)
- Acetylcysteine inhibits the reaction [Acrolein results in decreased cell growth], in Human Umbilical Vein Endothelial Cells (PMID 30205151)
- Acetylcysteine inhibits the reaction [Cadmium Chloride results in decreased cell growth], in HCT116 Cells (PMID 28690196)
- Acetylcysteine inhibits the reaction [Cadmium Chloride results in increased cell growth], in A549 Cells (PMID 29179951)
- Acetylcysteine inhibits the reaction [Cisplatin promotes the reaction [[Oxygen deficiency co-treated with eprenetapopt] results in decreased cell growth]], in Lung, Cell Line, Tumor (PMID 29690507)
- Acetylcysteine inhibits the reaction [eprenetapopt promotes the reaction [[Oxygen deficiency co-treated with Cisplatin] results in decreased cell growth]], in Lung, Cell Line, Tumor (PMID 29690507)
- Acetylcysteine inhibits the reaction [erastin results in decreased cell growth], in Bone and Bones, Cell Line, Tumor (PMID 24439385)
- Acetylcysteine inhibits the reaction [Malathion results in decreased cell growth], in Astrocytes, Cells, Cultured (PMID 30769050)
- Acetylcysteine inhibits the reaction [[Oxygen deficiency co-treated with Cisplatin] results in decreased cell growth], in Lung, Cell Line, Tumor (PMID 29690507)
- Acetylcysteine inhibits the reaction [[Oxygen deficiency co-treated with eprenetapopt] results in decreased cell growth], in Lung, Cell Line, Tumor (PMID 29690507)
- Acetylcysteine inhibits the reaction [perfluorooctane sulfonic acid results in decreased cell growth], in A549 Cells (PMID 22976841)
- Acetylcysteine inhibits the reaction [plastochromanol 8 results in decreased cell growth], in Stomach, Cell Line, Tumor (PMID 30769052)
- Acetylcysteine inhibits the reaction [sodium arsenite results in decreased cell growth], in HCT116 Cells (PMID 28690196)
- Acetylcysteine inhibits the reaction [sodium arsenite results in decreased cell growth], in Colon, Cell Line, Tumor (PMID 28690196)
- Acetylcysteine inhibits the reaction [[TNF protein co-treated with sodium arsenite] results in decreased cell growth], in HeLa Cells (PMID 29479036)
- Acetylcysteine inhibits the reaction [[Zinc Sulfate binds to azilsartan] which results in decreased cell growth], in A549 Cells (PMID 29408668)
- Acetylcysteine inhibits the reaction [Zinc Sulfate results in decreased cell growth], in A549 Cells (PMID 29408668)
- Acetylcysteine inhibits the reaction [DDT results in increased cell-matrix adhesion], in Hep G2 Cells (PMID 24820114)
- Acetylcysteine inhibits the reaction [Acrolein results in decreased cell migration], in Human Umbilical Vein Endothelial Cells (PMID 30205151)
- Acetylcysteine inhibits the reaction [Benzo(a)pyrene results in increased cell migration], in Breast, Epithelial Cells, Cell Line, Transformed (PMID 25724548)
- Acetylcysteine inhibits the reaction [Benzo(a)pyrene results in increased cell migration], in MCF-7 Cells (PMID 25724548)
- Acetylcysteine inhibits the reaction [[Cadmium Chloride results in increased abundance of Cadmium] which results in increased cell migration], in PC-3 Cells (PMID 34687772)
- Acetylcysteine inhibits the reaction [[Cadmium Chloride results in increased abundance of Cadmium] which results in increased cell migration], in Prostate, Cell Line, Tumor (PMID 34687772)
- Acetylcysteine inhibits the reaction [[sodium arsenite results in increased abundance of arsenite] which results in decreased cell migration], in Neural Stem Cells (PMID 31272005)
- Acetylcysteine results in decreased cell migration, in Neural Stem Cells (PMID 31272005)
- Acetylcysteine results in decreased cell migration, in PC-3 Cells (PMID 34687772)
- Acetylcysteine results in decreased cell migration, in Prostate, Cell Line, Tumor (PMID 34687772)
- Acetylcysteine affects the reaction [cadmium acetate results in decreased cell population proliferation], in Nasal Septum, Cell Line, Tumor (PMID 21787718)
- Acetylcysteine affects the reaction [[Valproic Acid co-treated with Cisplatin co-treated with Pemetrexed] results in decreased cell population proliferation] (PMID 19351772)
- [Acetylcysteine co-treated with ascorbate-2-phosphate] results in increased cell population proliferation, in Granulosa Cells, Cells, Cultured (PMID 32610363)
- [Acetylcysteine co-treated with chrysophanic acid] results in decreased cell population proliferation, in Breast, Cell Line, Tumor (PMID 30300626)
- [Acetylcysteine co-treated with chrysophanic acid] results in decreased cell population proliferation, in MCF-7 Cells (PMID 30300626)
- Acetylcysteine inhibits the reaction [2,3',4,4',5-pentachlorobiphenyl results in increased cell population proliferation], in Liver, Cell Line, Tumor (PMID 31251971)
- Acetylcysteine inhibits the reaction [2,4-decadienal results in increased cell population proliferation], in Lung, Epithelial Cells, Cell Line (PMID 16014734)
- Acetylcysteine inhibits the reaction [3-aminopyridine-2-carboxaldehyde thiosemicarbazone results in decreased cell population proliferation], in HL-60 Cells (PMID 25130544)
- Acetylcysteine inhibits the reaction [9,10-phenanthrenequinone results in increased cell population proliferation], in Lung, Epithelial Cells, Cell Line, Tumor (PMID 24813866)
- Acetylcysteine inhibits the reaction [Arsenic Trioxide promotes the reaction [IL24 protein results in decreased cell population proliferation]], in Kidney, Cell Line, Tumor (PMID 12883035)
- Acetylcysteine inhibits the reaction [Arsenic Trioxide results in decreased cell population proliferation], in Bone Marrow, Cell Line, Tumor (PMID 12931215)
- Acetylcysteine inhibits the reaction [bardoxolone methyl results in decreased cell population proliferation], in Pancreas, Cell Line, Tumor (PMID 35929395)
- Acetylcysteine inhibits the reaction [bisphenol A results in increased cell population proliferation], in Hep G2 Cells (PMID 29128613)
- Acetylcysteine inhibits the reaction [Cadmium Chloride results in decreased cell population proliferation], in Lung, Cell Line, Tumor (PMID 26138014)
- Acetylcysteine inhibits the reaction [Cadmium results in increased cell population proliferation], in Lung, Cell Line (PMID 27071802)
- Acetylcysteine inhibits the reaction [Cantharidin results in decreased cell population proliferation], in Skin, Cell Line, Tumor (PMID 27113412)
- Acetylcysteine inhibits the reaction [Capsaicin results in decreased cell population proliferation], in Breast, Cell Line, Transformed (PMID 15460446)
- Acetylcysteine inhibits the reaction [[carbonylcyanide 4-trifluoromethoxyphenylhydrazone results in increased abundance of Reactive Oxygen Species] which results in decreased cell population proliferation], in Fibroblasts, Cells, Cultured (PMID 17697939)
- Acetylcysteine inhibits the reaction [catechol results in decreased cell population proliferation], in K562 Cells (PMID 23776099)
- Acetylcysteine inhibits the reaction [Cisplatin results in decreased cell population proliferation], in Esophagus, Cell Line, Tumor (PMID 24886082)
- Acetylcysteine inhibits the reaction [Cisplatin results in decreased cell population proliferation], in Stomach, Cell Line, Tumor (PMID 27417252)
- Acetylcysteine inhibits the reaction [[Copper co-treated with di-2-pyridylketone-4,4-dimethyl-3-thiosemicarbazone] results in decreased cell population proliferation], in Brain, Cell Line, Tumor (PMID 21750178)
- Acetylcysteine inhibits the reaction [[Copper co-treated with Disulfiram] results in decreased cell population proliferation], in Brain, Cell Line, Tumor (PMID 23033007)
- Acetylcysteine inhibits the reaction [cucurbitacin E results in decreased cell population proliferation], in Lung, Cell Line, Tumor (PMID 27106530)
- Acetylcysteine inhibits the reaction [cypermethrin results in decreased cell population proliferation], in Neural Crest, Cell Line, Tumor (PMID 27704156)
- Acetylcysteine inhibits the reaction [DDT results in increased cell population proliferation], in Colon, Cell Line, Tumor (PMID 24968063)
- Acetylcysteine inhibits the reaction [di-2-pyridylketone-4,4-dimethyl-3-thiosemicarbazone results in decreased cell population proliferation], in HL-60 Cells (PMID 25130544)
- Acetylcysteine inhibits the reaction [dihydromyricetin results in decreased cell population proliferation], in Lung, Cell Line, Tumor (PMID 27539140)
- Acetylcysteine inhibits the reaction [divinyl sulfone analog results in decreased cell population proliferation], in Neuroglia, Cell Line, Tumor (PMID 24875536)
- Acetylcysteine inhibits the reaction [[fatostatin co-treated with Vemurafenib] results in decreased cell population proliferation], in Skin, Cell Line, Tumor (PMID 29950559)
- Acetylcysteine inhibits the reaction [geldanamycin results in decreased cell population proliferation], in K562 Cells (PMID 24998639)
- Acetylcysteine inhibits the reaction [[Gold analog co-treated with Platinum] results in decreased cell population proliferation], in MCF-7 Cells (PMID 25846798)
- Acetylcysteine inhibits the reaction [Hydrocarbons, Chlorinated analog results in increased cell population proliferation], in Hep G2 Cells (PMID 24355586)
- Acetylcysteine inhibits the reaction [Hydrogen Peroxide results in decreased cell population proliferation], in Bone Marrow, Stromal Cells, Cells, Cultured (PMID 25130202)
- Acetylcysteine inhibits the reaction [Hydrogen Peroxide results in decreased cell population proliferation], in Brain, Cell Line, Tumor (PMID 23033007)
- Acetylcysteine inhibits the reaction [Hydrogen Peroxide results in increased cell population proliferation], in Pulmonary Artery, Muscle, Smooth, Cells, Cultured (PMID 24337227)
- Acetylcysteine inhibits the reaction [hydroquinone results in decreased cell population proliferation], in K562 Cells (PMID 23776099)
- Acetylcysteine inhibits the reaction [hydroxyhydroquinone results in decreased cell population proliferation], in K562 Cells (PMID 23776099)
- Acetylcysteine inhibits the reaction [manumycin results in decreased cell population proliferation], in Neuroglia, Cell Line, Tumor (PMID 19409983)
- Acetylcysteine inhibits the reaction [Morpholines analog results in decreased cell population proliferation], in Neuroglia, Cell Line, Tumor (PMID 24875536)
- Acetylcysteine inhibits the reaction [nickel ferrite analog results in decreased cell population proliferation], in Hep G2 Cells (PMID 25966046)
- Acetylcysteine inhibits the reaction [nickel ferrite analog results in decreased cell population proliferation], in MCF-7 Cells (PMID 25966046)
- Acetylcysteine inhibits the reaction [N-Methyl-3,4-methylenedioxyamphetamine metabolite results in decreased cell population proliferation], in Neurons, Cell Line, Tumor (PMID 24177245)
- Acetylcysteine inhibits the reaction [O(2)-(2,4-dinitrophenyl) 1-((4-ethoxycarbonyl)piperazin-1-yl)diazen-1-ium-1,2-diolate results in decreased cell population proliferation], in Lung, Cell Line, Tumor (PMID 20962031)
- Acetylcysteine inhibits the reaction [oenothein B results in decreased cell population proliferation], in A549 Cells (PMID 30452899)
- Acetylcysteine inhibits the reaction [Oligopeptides analog results in decreased cell population proliferation], in Neuroglia, Cell Line, Tumor (PMID 24875536)
- Acetylcysteine inhibits the reaction [oxophenylarsine results in decreased cell population proliferation], in HaCaT Cells (PMID 38865859)
- Acetylcysteine inhibits the reaction [Particulate Matter results in increased cell population proliferation], in Pulmonary Alveoli, Epithelial Cells, Cell Line, Tumor (PMID 16455839)
- Acetylcysteine inhibits the reaction [Phenol results in decreased cell population proliferation], in K562 Cells (PMID 23776099)
- Acetylcysteine inhibits the reaction [pyrrolidine dithiocarbamic acid results in decreased cell population proliferation], in Lung, Cell Line, Tumor (PMID 25070243)
- Acetylcysteine inhibits the reaction [Silver analog results in decreased cell population proliferation], in Lymphocytes, Cell Line (PMID 27180073)
- Acetylcysteine inhibits the reaction [Silver Nitrate results in decreased cell population proliferation], in Lymphocytes, Cell Line (PMID 27180073)
